rogletimide
Cavia porcellus, Comparative Toxicogenomics Database, MeSH C049837

Rogletimide results in decreased activity of protein:
- CYP19A1 (PMID 1659868)
